ERCC3 (excision repair cross-complementing rodent repair deficiency, complementation group 3 (xeroderma pigmentosum group B complementing))
Signalling relations curated in SPIKE. Organism: Homo sapiens.

Member of: SSL2-TFIIH (complex); TFIIH (complex)
Upstream: ABL1 inhibits (-) ERCC3 by phosphorylation [ 0, PMID 9874796] [Colicelli 2010, PMID 20841568]
Downstream: ERCC3 activates (+) Damage processing [Rubbi 2003, PMID 12574133]
Interacts with: TP53 (IP) [PMID 16713569]; MNAT1 (IP) [PMID 16189514]; GTF2H2 (IP) [PMID 16189514]; CCNH (IP) [PMID 16189514]; RAD52 (Y2H) [PMID 12372413]; ERCC2 (Y2H) [PMID 8652557]; PSMC5 (IP) [PMID 9173976, 16713569]